Relations of Homo sapiens CAPG in Comparative Toxicogenomics Database, through Pathway Commons
This database curates links between chemicals and genes. Its gene-to-gene pairs are inferred by rule, often only because both genes are linked to the same chemical, so the cited papers may not show a direct effect.

CAPG has its expression controlled by FGF2 [PMID 37664457].
CAPG is affected by (-)-demecolcine [PMID 23649840]; 2,3,7,8-tetrachlorodibenzodioxine [PMID 17035482, 20106945, 21215274, 21632981]; 4,4'-sulfonyldiphenol [PMID 31945527, 34186270]; Aflatoxin B2 alpha [PMID 30157460]; Arsenic Trioxide [PMID 22521957]; Bisphenol B [PMID 34186270]; CGP 52608 [PMID 28238834]; Resveratrol [PMID 25888808, 25905778]; Selenium [PMID 19244175]; Vincristine [PMID 23649840]; Vitamin E [PMID 19244175]; acrolein [PMID 32699268, 32845096]; acrylamide [PMID 32763439]; aldehyde [PMID 25014914]; all-trans-retinoic acid [PMID 15498508, 33167477]; alpha-pinene [PMID 32699268]; aristolochic acid A [PMID 33212167]; benzo[a]pyrene [PMID 22228805, 24464499, 32234424, 32417428, 34015484]; benzo[e]pyrene [PMID 30157460]; benzoates [PMID 29472718]; bisphenol A [PMID 25181051, 27685785, 31601247, 32145629, 34186270, 37567409]; bisphenol F [PMID 34186270]; butanal [PMID 26079696]; cadmium dichloride [PMID 24527689]; calcitriol [PMID 26485663].
CAPG is affected by cisplatin [PMID 27392435, 27594783]; entinostat [PMID 27188386]; formaldehyde [PMID 23649840]; ivermectin [PMID 32959892]; methapyrilene [PMID 30157460]; ozone [PMID 32699268, 32845096]; pentanal [PMID 26079696]; perfluorooctanoic acid [PMID 36326898]; piroxicam [PMID 21858171]; potassium dichromate [PMID 23718831]; propanal [PMID 26079696]; retinoid [PMID 28886987]; sodium dichromate [PMID 17685462]; sulforaphane [PMID 26833863]; sunitinib [PMID 31533062]; tamibarotene [PMID 15498508]; temozolomide [PMID 31758290]; triclosan [PMID 30510588]; urethane [PMID 28818685]; valproic acid [PMID 17292431, 25979313, 29154799]; volatile organic compound [PMID 32699268]; vorinostat [PMID 20543569].
CAPG is in a complex with RORA.